Target: PAEP
Organism: Homo sapiens
Identifier: P09466
Protein name: Glycodelin

Regulation collected from pathway and interaction resources:
1. Signalling regulators without a cited paper, each activates PAEP: RLN1 [Wang]
2. Signalling regulators without a cited paper, each acts on PAEP: TRIM24 [PhosphoPoint]
3. PGR (Progesterone receptor) induces transcription of PAEP [ExTRI, NTNU.Curated, RegNetwork, TRED, DoRothEA confidence D; PMID 12529418, 16622300]
4. SP1 (Transcription factor Sp1) induces transcription of PAEP [ExTRI, HTRI, HTRIdb, DoRothEA confidence D; PMID 11369448, 24060634]
5. GATA3 (Trans-acting T-cell-specific transcription factor GATA-3) induces transcription of PAEP [GEREDB, TRRUST, DoRothEA confidence D; PMID 19483726]
6. Binding partners, no direction known: COPS6 [HPRD, SPIKE; PMID 16169070]; EEF1A1 [HPRD, SPIKE; PMID 16169070]; GRAMD2B [HuRI, IntAct; PMID 25416956, 29892012, 31515488, 32296183]; IGSF21 [HPRD, SPIKE; PMID 16169070, 17145710]; LRIF1 [HPRD, SPIKE; PMID 16169070]; SMAD3 [HPRD, SPIKE; PMID 15527767, 17145710]; UBE2E1 [HPRD, SPIKE; PMID 16169070]; XRCC6 [HPRD, SPIKE; PMID 16169070]

Intercellular roles and location: ecm, extracellular, secreted